MNXR207186: reaction in the MetaNetX namespace

Reaction: L-citrulline (MNXM1582139) [side 1] + L-arginine (MNXM739527) [side 2] = L-citrulline (MNXM1582139) [side 2] + L-arginine (MNXM739527) [side 1]
Mass and charge balanced. Transport between compartments.
Compounds:
- L-citrulline (MNXM1582139; vmhM:citr_L), C6H13N3O3, charge 0, SMILES NC(=O)NCCC[C@H]([NH3+])C(=O)[O-]
- L-arginine (MNXM739527; chebi:32682), C6H15N4O2, charge 1, SMILES NC(=[NH2+])NCCC[C@H]([NH3+])C(=O)[O-]

The same reaction in each source database:
- VMH r1669: L-arginine [extracellular] + L-citrulline [cytosol] => L-arginine [cytosol] + L-citrulline [extracellular]
